S-(2-succino)cysteine N-acetyltransferase
KEGG ortholog K24117
Symbol: scmL
EC: 2.3.1.-

## Functional classification
KEGG Orthology (KO) > Not Included in Pathway or Brite > Unclassified: metabolism > Enzymes with EC numbers

## Genes in model organisms
Bacillus subtilis subsp. subtilis 168: yxeL

## References
Niehaus TD et al. Identification of a metabolic disposal route for the oncometabolite S-(2-succino)cysteine in Bacillus subtilis. J Biol Chem 293:8255-8263 (2018) doi:10.1074/jbc.RA118.002925
